# The Chloride Carrier/Channel (ClC) Family (TC 2.A.49)

Transporter Classification Database family. Class 2: Electrochemical Potential-driven Transporters; subclass 2.A: Porters (uniporters, symporters, antiporters). 48 transport systems.

2.A.49.1.1  Voltage-gated Cl- channel, Gef1YeastGef1 of Saccharomyces cerevisiae
  Substrates: chloride
  Protein: GEF1 (P37020) - Anion/proton exchange transporter GEF1 - Saccharomyces cerevisiae (strain ATCC 204508 / S288c) (Baker's yeast) - 11 TMS - Membrane / Multi-pass membrane protein
  PMIDs: 7505388, 7932715, 7668047, 8641269, 16260785, 16847258, 18407956
  Pfam: PF00571, PF00654

2.A.49.1.2  The vascular wilt fungal CLC-type voltage-gated chloride channel, Clc1 (influences disease progression and stress responses) (Canero and Roncero, 2008). FungiClc1 of Fusarium oxysporum (A7LKG1)
  Substrates: chloride
  Protein: A7LKG1 - Clc1 - Fusarium oxysporum f. sp. lycopersici - 10 TMS - Cell inner membrane / Multi-pass membrane protein
  PMIDs: 18451056
  Pfam: PF00571, PF00654

2.A.49.1.3  The voltage-gated chloride channel, CLC-A (Zhu and Williamson, 2003) (required for capsule and laccase expression)FungiCLC-A of Cryptococcus neoformans (Q874K8)
  Substrates: chloride
  Protein: Q874K8 - CLC-A - Cryptococcus neoformans var. grubii (Filobasidiella neoformans var. grubii) - 11 TMS - Secreted
  PMIDs: 14622414
  Pfam: PF00571, PF00654

2.A.49.1.4  Chloride channel protein of 2075 aas and 10 TMSs.
  Example: CLC family member of Toxoplasma gondii
  Substrates: chloride
  Protein: S7UI33 - Chloride channel protein - Toxoplasma gondii - 10 TMS - Membrane / Multi-pass membrane protein

2.A.49.1.10  
  Substrates: auxin
  Protein: PIN1A (Q5SMQ9) - Auxin efflux carrier component 1a - Oryza sativa subsp. japonica (Rice)

2.A.49.2.1  Voltage and (possibly) ATP-gated Cl- channel, ClC-1 or CLCN1 (Bennetts et al., 2005; Zifarelli and Pusch, 2008). It may also transport other anions such as thiocyanate, perchlorate, bromide, nitrate, chlorate and iodide. When mutant, it causes dominant and recessive myotonia. Myotonia congenita is a genetic disease characterized by impaired muscle relaxation after forceful contraction (Orsini et al. 2020). It has a large cytoplasmic C-terminal domain bearing two CBS (cystathionine-β-synthase) domains. Alternative splicing is a posttranscriptional mechanism regulating chloride conductance during muscle development (Lueck et al. 2007). ClC-1-like channels are preferentially located at the somata of medium spiny neurons and can modulate neuronal excitability (Yarotskyy et al. 2022). Variants in the skeletal muscle chloride channel ClC-1, identified in 223 probands with myotonia congenita, have been functionally characterized (Suetterlin et al. 2022).
  Example: ClC1 or CLCN1 of Homo sapiens (P35523) [Animals]
  Substrates: chloride, bromide, iodide, chlorate, thiocyanate, nitric acid
  Protein: CLCN1 (P35523) - Chloride channel protein 1 - Homo sapiens (Human) - 13 TMS - Membrane / Multi-pass membrane protein
  Structures: 6COY, 6COZ, 6QV6, 6QVB, 6QVC, 6QVD, 6QVU
  OMIM: 118425, 160800, 255700
  PMIDs: 8112288, 12690205, 15489334, 1379744, 7981750, 7951242, 7981681, 7874130, 8533761, 7581380, 8571958, 9736777, 10215406, 9566422, 16959974
  Pfam: PF00571, PF00654

2.A.49.2.2  Intracellular (endosomal) outward rectifying kidney Cl-:H (2:1) antiporter ClC5; CLC-5; CLCN5 (nitrate > Cl- = Br- > I- > acetate > gluconate) (Picollo and Pusch, 2005; Scheel et al., 2005); responsible for Dent''s disease in humans, an X-linked disorder characterized by low molecular weight proteinuria, hypercalciuria, and nephrolithiasis (Stechman et al., 2007; Zifarelli and Pusch, 2009; Ashida et al. 2012). Plays a role by facilitating endosomal acidification through neutralization of proton pump currents (Novarino et al., 2010; Rickheit et al., 2010). The carrier is regulated by protons as studied by Picollo et al., (2010). CLC-5 and KIF3B interact to facilitate CLC-5 plasma membrane expression, endocytosis, and microtubular transport (Reed et al., 2010). A point mutations can convert NHE-6 into a nitrate (NO3-):H+ antiporter (Zifarelli and Pusch 2009).
  Example: ClC5 of Sus scrofa (Q9GKE7) [Animals]
  Substrates: chloride, bromide, iodide, gluconate, acetate, nitrate
  Protein: CLCN5 (Q9GKE7) - H(+)/Cl(-) exchange transporter 5 - Sus scrofa (Pig) - 11 TMS - Golgi apparatus membrane / Multi-pass membrane protein
  PMIDs: 10978325
  Pfam: PF00571, PF00654

2.A.49.2.3  The hepatocyte canalicular chloride channel/carrier, CLC-3 or CLCN3 of 818 aas with 11 TMSs in a 1 + 2 + 2 + 2 +2 + 2 TMS arrangement (I- > Br- > Cl-); outward rectifying; inactivated at positive voltages (Shimada et al., 2000). Oxidation induces surface expression of ClC-3 and activation of ClC-3-dependent anion permeability (Kasinathan et al., 2007). It is swell-activated in human neutrophils during a respiratory burst (Ahluwalia, 2008). The ClC-3 Cl-/H+ antiporter becomes uncoupled at low extracellular pH (Matsuda et al., 2010). It transports superoxide, O2- (Hawkins et al. 2007; Fisher 2009). ClC-3 might be involved in modulating vascular remodeling in hypertension and arteriosclerosis (Guan et al. 2006). ClC-3 upregulation may protect against oxidative stress-induced necrosis (Remillard and Yuan 2005). The nine-member CLC gene family of Cl- (chloride)-transporting membrane proteins is divided into plasma membrane-localized Cl- channels and endo-/lysosomal Cl-/H+ antiporters. Accessory proteins have been identified for ClC-K and ClC-2 channels and for the lysosomal ClC-7, but not previously for the other CLCs. TMEM9B (see TC# 8.A.123.1.4) is an interaction partner of ClC-3 and ClC-4 (but not ClC1 or ClC7), and this has implications for the physiological role of these transporters in neuronal endosomal homeostasis as well as for a better understanding of the pathological mechanisms in CLCN3- and CLCN4-related pathological conditions (Festa et al. 2024.
  Example: CLC3 of Rattus norvegicus (P51792) [Animals]
  Substrates: chloride, bromide, iodide, hydron, superoxide, nitric acid
  Protein: Clcn3 (P51792) - H(+)/Cl(-) exchange transporter 3 - Rattus norvegicus (Rat) - 10 TMS - Early endosome membrane / Multi-pass membrane protein
  PMIDs: 8155321, 10915634, 11274166, 16222710
  Pfam: PF00571, PF00654

2.A.49.2.4  The kidney medulla voltage-gated dimeric chloride channel, ClC-K1 or CLCNKA. Transports Br-, I- and NO3- as well as Cl-. Regulated by dehydration; functions in the regulation of cell volume, membrane potential stabilization, signal transduction and transepithelial transport. Possibly required for urinary concentration in the kidney (Uchida et al., 1993). The human orthologue when mutated can give rise to salt loss associated with Bartter''s syndrome. In the inner ear, it plays a role in hearing. Activators and inhibitors that may have theraputic benefits are known (Gradogna and Pusch 2010). Regulated by the accessory subunit, Barttin (Wojciechowski et al. 2015).
  Example: ClC-K1 of Rattus norvegicus (Q06393) [Animals]
  Substrates: chloride, bromide, iodide, nitric acid
  Protein: Clcnka (Q06393) - Chloride channel protein ClC-Ka - Rattus norvegicus (Rat) - 10 TMS - Membrane / Multi-pass membrane protein
  PMIDs: 7680033, 8034678, 8041726, 12111250, 12759757
  Pfam: PF00571, PF00654

2.A.49.2.5  The kidney thick ascending limb of Henle's loop and collecting duct chloride channel/carrier, ClC-K2 (Br- > I- > Cl- >> cyclamate) (Adachi et al., 1994). Regulated by the accessory subunit, Barttin (Wojciechowski et al. 2015).
  Example: ClC-K2 of Rattus norvegicus (P51802) [Animals]
  Substrates: chloride, bromide, iodide, Cyclamate
  Protein: Clcnkb (P51802) - Chloride channel protein ClC-Kb - Rattus norvegicus (Rat) - 10 TMS - Cell membrane / Multi-pass membrane protein
  PMIDs: 8041726, 8021279, 12111250, 12761627
  Pfam: PF00571, PF00654

2.A.49.2.6  The ClC-2 or CLCN2 chloride channel is expressed in many tissues (Cl- ≥ Br- > I-) (Thiemann et al., 1992). Regulated in the retina by Cereblon (Q96SW2) (Hohberger and Enz, 2009). A toxin, GaTx2, is a potent and specific inhibitor of ClC-2, binding with a Ki of 20pM (Thompson et al., 2009). ClC-2 channels constitute part of the background conductance and assist chloride extrusion (Rinke et al., 2010). ClC-2 channels regulate neuronal excitability,vision and fertility, but not intracellular chloride levels (Ratté and Prescott, 2011; Sánchez-Rodríguez et al. 2012). Sequential interactions of chloride and proton ions with the fast gate steer voltage-dependent gating (Sánchez-Rodríguez et al. 2012). The detailed mechanism of proton gating of chloride currents has been presented (Niemeyer et al. 2009).
  Example: ClC-2 of Rattus norvegicus (P35525) [Animals]
  Substrates: chloride, bromide, iodide
  Protein: Clcn2 (P35525) - Chloride channel protein 2 - Rattus norvegicus (Rat) - 10 TMS - Membrane / Multi-pass membrane protein
  PMIDs: 1311421
  Pfam: PF00571, PF00654

2.A.49.2.7  The ClC-A of the trophozoite plasma membrane (Cl->Br->I->F->NO3- ). Functions as an ion channel, not a Cl:H+ antiporter; regulates cell pH and volume (Salas-Casas et al., 2006)
  Example: ClC-A of Entamoeba histolytica (Q70S43) [Protozoa]
  Substrates: fluoride, chloride, bromide, iodide, nitrate
  Protein: Q70S43 - Chloride channel type CLC aka clcA - Entamoeba histolytica - 12 TMS - Cell membrane / Multi-pass membrane protein
  PMIDs: 16430698, 15729342
  Pfam: PF00654

2.A.49.2.8  ClC-4 or CLCN4 of760 aas with 11 TMSs in a 1 + 2 + 2 + 2 + 2 + 2 TMS arrangement. It catalyzes 2 Cl-:H+ exchange, but NO3- uniport (Bergsdorf et al., 2009). SCN- uncouples Cl- from H+ transport so anions are transported with high unitary transport rates. Voltage then influences transport as is observed for the gating of ion channels (Orhan et al., 2011). Also transports bromide and iodide. TMEM9B (see TC# 8.A.123.1.4) is an interaction partner of ClC-3 and ClC-4 (but not ClC1 or ClC7), having implications for the physiological role of these two transporters in neuronal endosomal homeostasis and for a better understanding of the pathological mechanisms in CLCN3- and CLCN4-related pathological conditions (Festa et al. 2024).
  Example: ClC-4 of Homo sapiens (P51793) [Animals]
  Substrates: chloride, hydron
  Protein: CLCN4 (P51793) - H(+)/Cl(-) exchange transporter 4 - Homo sapiens (Human) - 11 TMS - Early endosome membrane / Multi-pass membrane protein
  OMIM: 302910
  PMIDs: 8069296, 10564087, 18063579
  Pfam: PF00571, PF00654

2.A.49.2.9  The CIC carrier (stoichiometry H+:Cl= 2:1). 3D structure known to 3.5 Å resolution (PDB# 3ORG; Feng et al., 2010).
  Example: CIC carrier of Cyanidioschyzon melolae (PDB 3ORG_A) [Red Algae]
  Substrates: chloride, hydron
  Protein: CYME_CMQ133C (M1UVK6) - Probable CLC-type chloride channel - Cyanidioschyzon merolae strain 10D - 9 TMS

2.A.49.2.10  Alveolata
  Example: CLC family member of Toxoplasma gondii
  Substrates: chloride
  Protein: TGME49_290330 (S8F3F6) - Chloride transporter, chloride channel (ClC) family protein - Toxoplasma gondii ME49 - 10 TMS

2.A.49.2.11  The voltage-gated torpedo chloride channel, CLC-0, of 810 aas. This channel is thought to ensure the high conductance of the non-innervated membrane of the electrocyte necessary for efficient current generation caused by sodium influx through the acetylcholine receptor at the innervated membrane. ClC-0 is a homodimer with separate pores in each subunit. Each protopore can be opened and closed independently from the other pore by a ""fast gate"". A common, slow gate acts on both pores simultaneously. The opening of the fast gate is controlled by a critical glutamate (E166), whose protonation state determines the fast gate's pH dependence (Zifarelli and Pusch 2010). Extracellular protons likely arrive directly at E166, but protonation of E166 from the inside may be mediated by the dissociation of an intrapore water molecule. The OH- anion resulting from dissociation of water is stabilized in one of the anion binding sites of the channel, competing with intracellular Cl-. Proton translocation drives irreversible gating transitions associated with the slow gate (Zifarelli and Pusch 2010). The structure of the cytoplasmic domain has been solved (Meyer and Dutzler 2006). It contains a folded core of two tightly interacting cystathionine beta-synthetase (CBS) subdomains which are connected by a 96 residue mobile linker. The domains form dimers, thereby extending the 2-fold symmetry of the transmembrane pore.
  Example: CLC-0 of Torpedo californica (Pacific electric ray) [Animals]
  Substrates: chloride
  Protein: P35522 - Chloride channel protein - Tetronarce californica (Pacific electric ray) (Torpedo californica) - 11 TMS - Membrane / Multi-pass membrane protein

2.A.49.2.12  Chloride (bromide; iodide) channel-2, CLC-2, CLC2, CLCN2; 94% identical to the rat orthologue, 2.A.49.2.6. Hyperpolarization activates CLC-2 mainly by driving intracellular anions into the channel pores. Protonation by extracellular H+ plays a minor role in dislodging the glutamate gate (De Jesús-Pérez et al. 2016). The absence of ClC-2 results in less differentiated colonic crypts and increased tumorigenicity associated with colitis via dysregulation (Jin et al. 2018). Biallelic CLCN2 mutations cause retinal degeneration by impairing retinal pigment epithelium phagocytosis and chloride channel function (Xu et al. 2023).
  Example: CLC-2 of Homo sapiens
  Substrates: chloride, bromide, iodide
  Protein: CLCN2 (P51788) - Chloride channel protein 2 - Homo sapiens (Human) - 10 TMS - Cell membrane / Multi-pass membrane protein

2.A.49.2.13  Clh-3; Clc-3, Clh3, Clc3 of 1001 aas and 11 TMSs. Isoform a: Voltage-gated chloride channel (Rutledge et al. 2002; Denton et al. 2005). Insensitive to depolarizing voltages; requires low voltages for activation; insensitive to chloride levels but has a mild sensitivity to low pH. Channel gating properties are conferred by the cytoplasmic C-terminus (He et al. 2006). Plays a role in egg laying by modulating hermaphrodite-specific neuron excitability and the ovulatory contractions of gap-junction-coupled gonadal sheath cells (Branicky et al. 2014). When active, may prevent tubular formation of the excretory canals (Hisamoto et al. 2008). Activated during oocyte meiotic maturation and by membrane hyperpolarization and cell swelling (Denton et al. 2004). Inhibited by Zn2+ and to a lesser extent by Cd2+(Rutledge et al. 2001). Isoform b: Voltage-gated chloride channel sensitive to depolarizing conditioning voltages; requires stronger voltages for activation and activation is slower, is inhibited by low concentrations of chloride and is activated by low pH. Channel gating properties are conferred by the cytoplasmic C-terminus (He et al. 2006).
  Example: Clh3 of Caenorhabditis elegans
  Substrates: chloride
  Protein: clh-3 (Q9BMK9) - Chloride channel protein clh-3 - Caenorhabditis elegans - 11 TMS - Cell membrane / Multi-pass membrane protein

2.A.49.2.14  The voltage-gated chloride channel, CLCNKB, CLCCK or CLC-Kb of 687 aas and 10 TMSs in a 2 + 2 + 2 + 2 + 2 arrangement. These anion channels have several functions including the regulation of cell volume; membrane potential stabilization, signal transduction and transepithelial transport. It may also be important in urinary concentrating mechanisms (Estévez et al. 2001). Inactivated variants in the CLCNKB gene, encoding the basolateral chloride channel ClC-Kb cause classic Bartter syndrome, characterized by hypokalemic metabolic alkalosis and hyperreninemic hyperaldosteronism (Wang et al. 2018).
  Example: CLCNKb of Pseudomonas sp. UK4 [Bacteria, Proteobacteria]
  Substrates: fluoride, chloride, anion

2.A.49.2.15  Chloride channel protein, CLCNKB or ClC-Kb or CLCKB of 687 aas and 10 TMSs in a 2 + 2 + 2 + 2 + 2 TMS arrangement. Voltage-gated chloride channel. Chloride channels have several functions including the regulation of cell volume; membrane potential stabilization, signal transduction and transepithelial transport. May be important in urinary concentrating mechanisms (Estévez et al. 2001). CLCNKB Complex Heterozygous Mutations play a role in Adult-Onset Type III Bartter Syndrome (Chen and Hong 2024).
  Example: CLCNKB of Homo sapiens
  Substrates: chloride, anion
  Protein: CLCNKB (P51801) - Chloride channel protein ClC-Kb - Homo sapiens (Human) - 10 TMS - Cell membrane / Multi-pass membrane protein

2.A.49.2.16  H+/Cl- exchange transporter 5, ClC-5 (CLCN5; CLCK2) of 816 aas and 12 TMSs in a 1 + 1 + 2 + 2 + 2 + 2 + 2 TMS arrangement. It functions as antiport system and exchanges chloride ions against protons (Neagoe et al. 2010). ClC-5 is expressed in the apical membrane of cyst epithelia and is a likely candidate mediating Cl- secretion into the kidney cyst lumen in the tuberous sclerosis complex (TSC) (Barone et al. 2022). Dent disease (DD) is a hereditary renal disorder characterized by low molecular weight (LMW) proteinuria and progressive renal failure. Inactivating mutations of the CLCN5 gene encoding the 2Cl-/H+exchanger ClC-5 have been identified in patients with DD type 1. ClC-5 is essentially expressed in proximal tubules (PT) where it is thought to play a role in maintaining an efficient endocytosis of LMW proteins (Sakhi et al. 2024). Defects can give rise to the symptoms of Dent's Disease (Jiang et al. 2025).
  Example: CLC5 of Homo sapiens
  Substrates: chloride, hydron
  Protein: CLCN5 (P51795) - H(+)/Cl(-) exchange transporter 5 - Homo sapiens (Human) - 11 TMS - Golgi apparatus membrane / Multi-pass membrane protein

2.A.49.2.17  ClC-c of 893 aas and 11 TMSs. Drosophila ClC-c is a homolog of human CLC-5 and a new model for Dent Disease type 1 (Reynolds et al. 2024).
  Example: ClC-c of Drosophila melanogaster
  Substrates: chloride, hydron
  Protein: ClC-c (Q9VUY1) - Chloride channel protein - Drosophila melanogaster (Fruit fly) - 11 TMS - Membrane / Multi-pass membrane protein

2.A.49.3.1  NO3-:H+ (or less efficiently, Cl-:H+) antiporter, ClC-A or CLCa (De Angeli et al., 2006; Bergsdorf et al., 2009). Responsible for nitrate uptake into vacuoles (Zifarelli and Pusch, 2009b). It is up-regulated under salt stress conditions (Yang et al. 2018) and may play a role in nitrate and Cd2+ resistance (Liao et al. 2019). The cryoEM structure has been solved at 2.8 Å resolution. An almost identical sequence has Uniprot acc # P92941 and differs from the one included in TCDB between residues 380 and 430, possibly due to sequencing errors. The central nitrate is shifted by approximately 1.4 Å from chloride, which is likely caused by a weaker interaction between the anion and Pro160; the side chains of aromatic residues around the central binding site are rearranged to accommodate the larger nitrate (He et al. 2022). The regulatory mechanisms of AtCLCa by nucleotides and phospholipids have been proposed (Yang et al. 2023).
  Example: ClC-A of Arabidopsis thaliana (Q96325) [Plants]
  Substrates: chloride, hydron, nitrate
  Protein: Q96325 - Voltage-gated chloride channel aka CLC-A - Arabidopsis thaliana (Mouse-ear cress) - 13 TMS - Golgi apparatus membrane / Multi-pass membrane protein
  Pfam: PF00571, PF00654

2.A.49.3.2  Mitochondrial inner membrane anion channel (IMAC). Fatty acids induce chloride permeation in rat liver mitochondria probably by activation of the inner membrane anion channel (IMAC) (Schönfeld et al. 2004).
  Example: ClC-Nt2 (ClC-1) of Nicotiana tabacum (Q9XF71) [Plants]
  Substrates: anion
  Protein: LOC107777321 (Q9XF71) - ClC-Nt2 - Nicotiana tabacum (Common tobacco) - 13 TMS - Golgi apparatus membrane / Multi-pass membrane protein
  Pfam: PF00571, PF00654

2.A.49.3.3  CLC-7, CLC7 or Clcn7 Cl-:H+ antiporter; provides the primary Cl- permeation pathway in the lysosome (Graves et al., 2008). Cl- provides the counter ion for acidification of the lysosomal lumen via the V-type ATPase (Mindell, 2012). It is a slowly voltage-gated 2Cl-/1H+-exchanger and requires Ostm1 for transport activity (Leisle et al., 2011). Common gating (involving both of the two subunits) underlies the slow voltage activation dependent on the C-terminal CBS domain (Ludwig et al. 2013). Lethal CLCN7-related osteopetrosis has been described (Rössler et al. 2021). ClC-7 drives intraphagosomal chloride accumulation to support hydrolase activity and phagosome resolution (Wu et al. 2023). CLCN7 is a pathogenesis protein in osteopetrosis (Ma et al. 2023). Overactivity of ClC-7 induces pathologically enlarged vacuoles in many tissues, which is distinct from lysosomal storage observed with the loss of ClC-7 function. Osteopetrosis results from a loss of ClC-7, but osteoclasts remain resilient to increased ClC-7 activity (Polovitskaya et al. 2024). Osteopetrosis can be caused by CLCN7 mutations (Chen et al. 2024).
  Example: CLC-7 of Homo sapiens (P51798) [Animals]
  Substrates: chloride
  Proteins: CLCN7 (P51798) - H(+)/Cl(-) exchange transporter 7 - Homo sapiens (Human) - 10 TMS - Lysosome membrane / Multi-pass membrane protein; OSTM1 (Q86WC4) - Osteopetrosis-associated transmembrane protein 1 - Homo sapiens (Human) - 2 TMS
  Structures: 7BXU, 7JM7
  OMIM: 166600, 602727, 611490
  PMIDs: 14702039, 15616553, 15489334, 8543009, 9565675, 17081983, 18449189, 11207362, 11741829, 14584882, 17033731
  Pfam: PF00571, PF00654

2.A.49.3.4  CLC-6 or CLCN6, Cl-:H+ late endosomal/lysosomal antiporter (43% identical to CLC-7) and 99% identical to the human ortholog (P51797). Cl- > I-; mutating the gating glutamate yielded ohmic anion conductance (Neagoe et al., 2010). A recurrent gain-of-function mutation in CLCN6, encoding the ClC-6 Cl-/H+-exchanger, causes early-onset neurodegeneration (Polovitskaya et al. 2020). Loss of ClC-6 function reduces Golgi calcium stores, which may play a role in vascular contraction and relaxation signaling in vascular smooth muscle cells. Thus, ClC-6 may modulate blood pressure by regulating Golgi calcium reserves, which in turn contribute to vascular smooth muscle function (Klemens et al. 2021). Ocular manifestations of a gain-of-function mutation in CLCN6, a newly diagnosed disease gene (Kimera et al. 2023). Mutations in CLCN6 are a genetic cause of neuronal ceroid lipofuscinosis in a mice (He et al. 2024).
  Example: CLC-6 of Mus musculus (O35454) [Animals]
  Substrates: chloride, bromide, iodide, hydron, nitric acid
  Protein: Clcn6 (O35454) - H(+)/Cl(-) exchange transporter 6 - Mus musculus (Mouse) - 8 TMS - Endosome membrane / Multi-pass membrane protein
  PMIDs: 9224655, 16950870
  Pfam: PF00571, PF00654

2.A.49.3.5  Anion transporter with specificity for nitrate (NO3-) and chloride (Cl-), CLCa1, of 811 aas and probably 12 TMSs in a 4 + 4 + 4 TMS arrangement (Nedelyaeva et al. 2019). It is expressed in the roots, and induced with nitrate depletion.
  Example: CLCa1 of Suaeda altissima
  Substrates: chloride, nitric acid
  Protein: ANG09048.1 - CLC anion transporter CLC1 - Suaeda altissima - 13 TMS

2.A.49.4.1  Putative Cl- channel, MJ0305ArchaeaMJ0305 of Methanococcus jannaschii (Q57753)
  Substrates: chloride
  Protein: MJ0305 (Q57753) - Uncharacterized protein MJ0305 - Methanocaldococcus jannaschii (strain ATCC 43067 / DSM 2661 / JAL-1 / JCM 10045 / NBRC 100440) (Methanococcus jannaschii) - 10 TMS - Cell membrane / Multi-pass membrane protein
  PMIDs: 8688087
  Pfam: PF00654

2.A.49.5.1  Cl-:H+ (2:1) antiporter, EriC or ClcA (ClC-ecl) (Accardi and Miller, 2004). The x-ray structure has been determined (PDB 1OTS) Dutzler et al., 2002, 2003). The exchange mechanism involves a conformational cycle of alternating exposure of Cl- and H+ binding sites of both ClC pores to the two sides of the membrane (Miloshevsky et al., 2010). Specific aspects of these conformational changes have been proposed (Wang et al. 2018). Although the protein is present as a homodimer, a single ClC subunit alone is the basic functional unit for transport, and cross-subunit interaction is not required for Cl-/H+ exchange in ClC transporters (Robertson et al., 2010). Glu202 is essential for H+ symport and is on the H+ pathway (Lim et al. 2012). CLC exchangers have two gates that are coupled through conformational rearrangements outside the ion pathway (Basilio et al. 2014). The rotation of E148 plays a critical role in defining the Cl-/H+ coupling (Lee et al. 2016). The channel shows conserved re-entrant helix-coil-helix domains (Tsirigos et al. 2017). Proton transport is intrinsically coupled to protein cavity hydration changes and is influenced by the protein environment (Wang et al. 2018). EriC also transports fluoride (F-) (Baker et al. 2012). Non-polar membrane embedded side-chains in CLC-ec1 play a role in defining dimer stability, but the stoichiometry is contextual to the solvent environment, and L194 is a molecular hot-spot for defining dimerization (Mersch et al. 2021).
  Example: EriC of Escherichia coli (P37019) [Bacteria]
  Substrates: fluoride, chloride, anion, nitrate, thiocyanate
  Protein: clcA (P37019) - H(+)/Cl(-) exchange transporter ClcA - Escherichia coli (strain K12) - 11 TMS - Cell inner membrane / Multi-pass membrane protein
  Structures: 1KPK, 1OTS, 1OTT, 1OTU, 2EXW, 2EXY, 2EZ0, 2FEC, 2FED, 2FEE, 2H2P, 2H2S, 2HLF, 2HT2, 2HT3, 2HT4, 2HTK, 2HTL, 2R9H, 3DET, 3EJY, 3EJZ, 3NMO, 4ENE, 4FTP, 4KJP, 4KJQ, 4KJW, 4KK5, 4KK6, 4KK8, 4KK9, 4KKA, 4KKB, 4KKC, 4KKL, 4LOU, 4MQX, 4FG6, 5HD8, 6AD7, 6AD8, 6ADA, 6ADB, 6ADC, 6K5D, 6K5F, 6LSC, 6V2J
  PMIDs: 8202364, 9278503, 16738553, 10539975, 10648805, 12384697, 14985752, 11196649, 11796999, 12649487, 16341087, 16905147, 16949616, 18678918, 19139174
  Pfam: PF00654

2.A.49.5.2  Slow CLC Cl-:H+ antiporter. 3-d structures known at 3.1 Å resolution (3Q17A) (turnover rate: 20/sec; Cl-:H+ stoichiometry = 2:1). The turnover rate of the E. coli EriC is ~2000/sec. (Jayaram et al., 2011).
  Example: Slow CLC of Synechocystis sp. PCC6803 (Q55858) [Bacteria]
  Substrates: chloride, hydron
  Protein: Q55858 - Slr0617 protein - Synechocystis sp. (strain ATCC 27184 / PCC 6803 / N-1) - 10 TMS
  PMIDs: 8905231
  Pfam: PF00654

2.A.49.5.3  Voltage-gated ClC-type chloride channel ClcB or MriT of 418 aas.
  Example: ClcB of Escherichia coli O6:H1 [Bacteria]
  Substrates: chloride
  Protein: clcB (Q8FHC1) - Voltage-gated ClC-type chloride channel ClcB - Escherichia coli O6:H1 (strain CFT073 / ATCC 700928 / UPEC) - 11 TMS - Cell inner membrane / Multi-pass membrane protein
  PMIDs: 12471157
  Pfam: PF00654

2.A.49.5.4  Voltage-gated ClC-type Cl- channel, ClcB (Phillips et al. 2012).
  Example: ClcB of Citrorbacter koseri [Bacteria]
  Substrates: chloride
  Protein: clcB (A8AGW0) - Voltage-gated ClC-type chloride channel ClcB - Citrobacter koseri (strain ATCC BAA-895 / CDC 4225-83 / SGSC4696) - 11 TMS - Cell inner membrane / Multi-pass membrane protein

2.A.49.5.5  H+/Cl- antiporter, ClcA (stoichiometry 1:2) (Phillips et al. 2012).
  Example: ClcA of Citrobacter koseri [Bacteria]
  Substrates: chloride, hydron
  Protein: clcA (A8ALD3) - H(+)/Cl(-) exchange transporter ClcA - Citrobacter koseri (strain ATCC BAA-895 / CDC 4225-83 / SGSC4696) - 11 TMS - Cell inner membrane / Multi-pass membrane protein

2.A.49.6.1  Putative Cl- channelCyanobacteriaPutative Cl- channel of Synechocystis (P74477)
  Substrates: chloride
  Protein: P74477 - Chloride channel protein aka SLL1864 - Synechocystis sp. (strain PCC 6803) - 11 TMS - Cell inner membrane / Multi-pass membrane protein
  PMIDs: 8905231
  Pfam: PF00571, PF00582, PF00654

2.A.49.6.2  Voltage-gated Cl- channel, ClC chloride channel core, CCC
  Example: CCC of Variovorax paradoxus (C5D215) [Bacteria]
  Substrates: chloride
  Protein: C5D215 - Chloride channel core - Variovorax paradoxus (strain S110) - 12 TMS
  PMIDs: 21183664
  Pfam: PF00571, PF00654

2.A.49.6.3  Chloride channel protein CLC-e (AtCLC-e) (CBS domain-containing protein CBSCLC3). Present in the thylacoid membrane of the chloroplast. Initially proposed to function in photosynthesis, and later in nitrate assimilation (Herdean et al. 2016).
  Example: CLC-E of Arabidopsis thaliana [Plants]
  Substrates: chloride
  Protein: CLC-E (Q8GX93) - Chloride channel protein CLC-e - Arabidopsis thaliana (Mouse-ear cress) - 10 TMS - Membrane / Multi-pass membrane protein
  PMIDs: 10617198, 11910074, 19400948
  Pfam: PF00571, PF00654

2.A.49.6.4  Putative chloride:H+ antiporter, voltage gated, of 792 aas and 15 TMSs with an N-terminal 4 TMS domain of unknown function found only in a few archaea and a C-terminal CBS domain.
  Example: CLC protein of Halobacterium salinarum (Halobacterium halobium)
  Substrates: chloride, hydron
  Protein: Q9HPN8 - Chloride channel - Halobacterium salinarum (strain ATCC 700922 / JCM 11081 / NRC-1) - 15 TMS

2.A.49.6.5  Uncharacterized membrane protein of 481 aas and 10 - 13 TMSs. This protein was probably incorrectly assigned the function as the membrane constituent of an ABC Zn2+ uptake transporter (Mandal et al. 2019). However, this is unlikely; it is probably a Cl- transporter in agreement with its assignment to TC family 2.A.49.
  Example: UP of Thermus thermophilus
  Substrates: chloride, inorganic anion
  Protein: TTH_RS03105 (Q5SKP5) - Putative transport integral membrane protein (Chloride channel) - Thermus thermophilus (strain HB8 / ATCC 27634 / DSM 579) - 10 TMS

2.A.49.7.1  Voltage-gated Cl- channel, ClC (YfeO)
  Example: YfeO of E. coli (H5KWQ5) [Bacteria]
  Substrates: chloride
  Protein: H5KWQ5 - Voltage gated chloride channel family protein - Escherichia coli DEC13A - 11 TMS

2.A.49.7.2  Voltage-gated Cl- channel, ClC (EriC)
  Example: EriC of Saccharomonospora azurea (H8G8F4) [Yeast]
  Substrates: chloride
  Protein: H8G8F4 - Chloride channel protein EriC - Saccharomonospora azurea NA-128 - 10 TMS

2.A.49.7.3  Voltage-gated Cl- channel, ClC SCO5964
  Example: SCO5964 of Streptomyces coelicolor (O54193) [Bacteria]
  Substrates: chloride
  Protein: O54193 - Putative membrane protein - Streptomyces coelicolor (strain ATCC BAA-471 / A3(2) / M145) - 11 TMS
  PMIDs: 12000953

2.A.49.8.1  EriC-like protein
  Example: EriC of Methanoculleus marisnigri (A3CXC7) [Archaea]
  Substrates: chloride
  Protein: A3CXC7 - Chloride channel protein EriC-like protein - Methanoculleus marisnigri (strain ATCC 35101 / DSM 1498 / JR1) - 11 TMS
  PMIDs: 21304656
  Pfam: PF00654

2.A.49.8.2  Putative chloride channel of 469 aas and 11 putative TMSs
  Example: Chloride channel of Galdieria sulphuraria [Red algae]
  Substrates: chloride
  Protein: Gasu_46780 (M2XWR6) - Chloride channel/carrier, ClC family - Galdieria sulphuraria (Red alga) - 10 TMS

2.A.49.9.1  Fluoride:proton antiporter of 459 aas and 10 TMSs, CLCF, with high selectivity for fluoride over chloride (Brammer et al. 2014). These proteins normally exist as dimers, but the monomers are fully active (Last and Miller 2015).
  Example: CLCF of Pirellula staleyi
  Substrates: fluoride, hydron
  Protein: D2QXG0 - Chloride channel core - Pirellula staleyi (strain ATCC 27377 / DSM 6068 / ICPB 4128) - 10 TMS

2.A.49.9.2  Fluoride:proton antiporter, CLCF, of 426 aas and 10 TMSs, with specificity for fluoride over other anions (Brammer et al. 2014).
  Example: CLCF of Ralstonia pickettii
  Substrates: fluoride, hydron
  Protein: B2UHN5 - Chloride channel core - Ralstonia pickettii (strain 12J) - 10 TMS

2.A.49.9.3  Fluoride:proton antiporter of 406 aas and 10 TMSs, CLCF (Brammer et al. 2014).
  Example: CLCF of Enterococcus casseliflavus
  Substrates: fluoride, hydron
  Protein: C9CPP6 - Putative uncharacterized protein - Enterococcus casseliflavus EC10 - 10 TMS
  Structures: 6D0J, 6D0K, 6D0N

2.A.49.9.4  Putative fluoride:proton antiporter of 403 aas and 10 TMSs (Brammer et al. 2014).
  Example: CLCF of Lactococcus lactis subsp. cremoris (Streptococcus cremoris)
  Substrates: fluoride, hydron
  Protein: A2RL86 - Putative voltage gated chloride channel - Lactococcus lactis subsp. cremoris (strain MG1363) - 10 TMS

2.A.49.9.5  Anion transporter, EriC, of 452 aas and 10 TMSs. Transports Cl- and F-, and probably other anions (Baker et al. 2012).
  Example: EriC of Pseudomonas syringae
  Substrates: fluoride, chloride, anion
  Protein: Q87wd2 - Pseudomonas syringae